Urea degradation in Yersinia pestis (strain Pestoides F)

Class: Nitrogen metabolism

Sub-pathway: CO(2) and NH(3) from urea (urease route)
Step 1 of 1: Urease subunit gamma, gene ureA (YPDSF_1611), UniProt A4TL34, EC 3.5.1.5
  urea + 2 H2O + H(+) = hydrogencarbonate + 2 NH4(+) [RHEA:20557]
  Location: Cytoplasm
  Evidence for the pathway: by sequence model
Step 1 of 1: Urease subunit alpha, gene ureC (YPDSF_1609), UniProt A4TL32, EC 3.5.1.5
  urea + 2 H2O + H(+) = hydrogencarbonate + 2 NH4(+) [RHEA:20557]
  Cofactors: Ni cation
  Location: Cytoplasm
  Evidence for the pathway: by sequence model
